Curated chemical-gene interactions, Comparative Toxicogenomics Database
Organism: Rattus norvegicus

The compound results in increased expression of mRNA:
- Cyp2e1 (PMID 15490126)
- Mgmt (PMID 22084566)
- Pcna (PMID 30155721)
- Rad51 (PMID 37258237)

The compound results in increased activity of protein:
- Cyp2e1 (PMID 15490126)

The compound results in increased expression of protein:
- H2ax (PMID 37258237)

Interactions in context:
- the compound results in increased expression of and results in increased activity of CYP2B1 protein (PMID 15490126)
- the compound results in increased expression of and results in increased activity of CYP2B2 protein (PMID 15490126)
- the compound results in increased expression of and results in increased activity of CYP2E1 protein (PMID 15490126)

Effects on cell and tissue processes:
- the compound results in increased cell population proliferation, in Liver (PMID 30155721)
- the compound results in increased cellular response to DNA damage stimulus, in Liver (PMID 30155721)
- the compound results in increased DNA alkylation, in Liver (PMID 30155721)
- the compound results in increased DNA deamination, in Liver (PMID 30155721)

Compound: 1,4-dioxane (MeSH C025223)
